LINC01777 (Homo sapiens): relations recorded in Comparative Toxicogenomics Database

LINC01777 is affected by benzo[a]pyrene [PMID 27901495]; valproic acid [PMID 29154799].